A compound

Properties:
* Formula: C10H17O9R

Reactions:
* Acyl-[acyl-carrier protein] + this compound <=> Acyl-carrier protein + 1,2-Diacyl-3-beta-D-galactosyl-sn-glycerol (R04473, EC 2.3.1.141)
* 2 1,2-Diacyl-3-beta-D-galactosyl-sn-glycerol <=> this compound + Acyl1-monogalactosyl-diacylglycerol (R04474, EC 2.3.1.134)

Pathways:
* Glycerolipid metabolism (map00561)

Classification:
* Lipids > GL  Glycerolipids > GL04 Glycosylmonoradylglycerols > GL0401 Glycosylmonoacylglycerols

The compound described above: 2-Acyl-3-O-(beta-D-galactosyl)-sn-glycerol
KEGG compound C04315
Also called: Monogalactosyl-monoacylglycerol; Gal-beta1->3acyl1Gro; Galbeta1->3acyl1Gro; Mono-beta-D-galactosylacylglycerol

Comment:
* Generic compound in reaction hierarchy

Cross-references:
* PubChem: 6973
* ChEBI: 18063
